Schematic depicting the role of TLB on AD
Trilobatin rescues cognitive impairment of Alzheimer’s disease by targeting HMGB1 through mediating SIRT3/SOD2 signaling pathway. Jian-mei Gao, et al. Acta Pharmacol Sin. 2022 Oct;43(10):2482-2494. PMC9525711, F7

TLB, a naturally occurring food additive, rescues cognitive impairment of AD via targeting HMGB1 through activation of SIRT3/SOD2/mtROS signaling pathway, leading to reduced levels of inflammatory factors and oxidative stress.

Candidate Homo sapiens genes, from OCR of the figure and alias matching: TRAF6, SIRT3, TLR4, MYD88
Candidate Mus musculus genes, from OCR of the figure and alias matching: Traf6, Sirt3, Tlr4, Myd88, Ad
